Efr3b mouse PMID:38190534
Organism: Mus musculus
Type: Gene Ontology causal activity model

Activities:
1. activity of Efr3b [PMID 38190534]
   occurs in: hippocampal pyramidal neuron [PMID 38190534]
   is causally upstream of or within transmission of nerve impulse [PMID 38190534]
2. activity of Efr3b [PMID 38190534]
   occurs in: CA2 pyramidal cell layer [PMID 38190534]
   is causally upstream of or within social behavior [PMID 38190534]
3. activity of Efr3b [PMID 38190534]
   occurs in: hippocampal pyramidal neuron [PMID 38190534]
   is causally upstream of or within social behavior [PMID 38190534]
4. activity of Efr3b [PMID 38190534]
   occurs in: brain [PMID 38190534]
   is causally upstream of or within social behavior [PMID 38190534]
5. activity of Efr3b [PMID 38190534]
   occurs in: plasma membrane [PMID 38190534]
6. activity of Efr3b [PMID 38190534]
   occurs in: CA2 pyramidal cell layer [PMID 38190534]
7. activity of Efr3b [PMID 38190534]
   occurs in: hippocampal pyramidal neuron [PMID 38190534]
8. activity of Efr3b [PMID 38190534]
   occurs in: brain [PMID 38190534]

Gene products: Efr3b